Pstpip1 (MGI:MGI:1321396)
Organism: Mus musculus
Type: Gene Ontology causal activity model

Annotated activities:
- Pstpip1 has actin binding [PMID 9265651]
- Pstpip1 acts causally upstream of or within cytokinesis [PMID 9265651]
- Pstpip1 has protein binding; input Ptpn18 [PMID 9265651]
- Pstpip1 has protein phosphatase binding [PMID 9265651]
Other statements:
- Pstpip1 (located in actomyosin contractile ring) [PMID 9265651]
- Pstpip1 (located in cleavage furrow) [PMID 9265651]
- Pstpip1 (located in stress fiber) [PMID 9265651]